Olfr533 (MGI:MGI:3030367)
GO-CAM causal activity model. Organism: Mus musculus.

Annotated activities:
- Or12j4 acts causally upstream of or within G protein-coupled receptor signaling pathway [sequence alignment: PMID 14611657]
- Or12j4 acts causally upstream of or within sensory perception of smell [sequence alignment: PMID 14611657]
- Or12j4 has olfactory receptor activity [sequence alignment: PMID 14611657]
Other statements:
- Or12j4 (located in membrane) [sequence alignment: PMID 14611657]